1-(9Z-octadecenoyl)-2-octadecanoyl-sn-glycero-3-phosphoethanolamine + 1,2-di-(9Z-octadecenoyl)-sn-glycerol = 1,2-di-(9Z)-octadecenoyl-3-octadecanoyl-sn-glycerol + 1-(9Z-octadecenoyl)-sn-glycero-3-phosphoethanolamine
Rhea reaction RHEA:44252

Left side:
- 1-(9Z-octadecenoyl)-2-octadecanoyl-sn-glycero-3-phosphoethanolamine [1-oleoyl-2-stearoyl-sn-glycero-3-phosphoethanolamine zwitterion]: CHEBI:84234; formula C41H80NO8P, charge 0; SMILES CCCCCCCC/C=C\CCCCCCCC(=O)OC[C@H](COP(=O)([O-])OCC[NH3+])OC(=O)CCCCCCCCCCCCCCCCC
- 1,2-di-(9Z-octadecenoyl)-sn-glycerol [1,2-dioleoyl-sn-glycerol]: CHEBI:52333; formula C39H72O5, charge 0; SMILES CCCCCCCC/C=C\CCCCCCCC(=O)OC[C@H](CO)OC(=O)CCCCCCC/C=C\CCCCCCCC
Right side:
- 1,2-di-(9Z)-octadecenoyl-3-octadecanoyl-sn-glycerol [1,2-dioleoyl-3-stearoyl-sn-glycerol]: CHEBI:77686; formula C57H106O6, charge 0; SMILES CCCCCCCC/C=C\CCCCCCCC(=O)OC[C@H](COC(=O)CCCCCCCCCCCCCCCCC)OC(=O)CCCCCCC/C=C\CCCCCCCC
- 1-(9Z-octadecenoyl)-sn-glycero-3-phosphoethanolamine [1-oleoyl-sn-glycero-3-phosphoethanolamine zwitterion]: CHEBI:74971; formula C23H46NO7P, charge 0; SMILES CCCCCCCC/C=C\CCCCCCCC(=O)OC[C@@H](O)COP(=O)([O-])OCC[NH3+]
Reaction SMILES (left to right): CCCCCCCC/C=C\CCCCCCCC(=O)OC[C@H](COP(=O)([O-])OCC[NH3+])OC(=O)CCCCCCCCCCCCCCCCC.CCCCCCCC/C=C\CCCCCCCC(=O)OC[C@H](CO)OC(=O)CCCCCCC/C=C\CCCCCCCC>>CCCCCCCC/C=C\CCCCCCCC(=O)OC[C@H](COC(=O)CCCCCCCCCCCCCCCCC)OC(=O)CCCCCCC/C=C\CCCCCCCC.CCCCCCCC/C=C\CCCCCCCC(=O)OC[C@@H](O)COP(=O)([O-])OCC[NH3+]
Status: approved, chemically balanced.

Enzymes curated in Swiss-Prot (1 proteins, 1 organisms):
- Saccharomyces cerevisiae (strain ATCC 204508 / S288c) (Baker's yeast): LRO1, Phospholipid:diacylglycerol acyltransferase (P40345; physiological direction left-to-right; experimental; PMID:18037386)

Literature: PMID:18037386
